Transcription factor: FOXP1 (forkhead box P1)
Organism: Homo sapiens
Source: CollecTRI
Content: signed transcription factor to target gene interactions collected from curated and text-mined resources

Activated targets (4):
- CDKN1C (cyclin dependent kinase inhibitor 1C): ExTRI, NTNU curated; PMID 21606195
- PITX3 (paired like homeodomain 3): ExTRI, SIGNOR; PMID 20175877
- RAG1 (recombination activating 1): Pavlidis2021, TRRUST; PMID 21655267
- RAG2 (recombination activating 2): Pavlidis2021; PMID 21655267

Repressed targets (7):
- SCGB1A1 (secretoglobin family 1A member 1): ExTRI, GOA; PMID 11358962
- CSF1R (colony stimulating factor 1 receptor): DoRothEA-A, SIGNOR; PMID 15286807
- IL6 (interleukin 6): CytReg, ExTRI; PMID 20185820
- KLK3 (kallikrein related peptidase 3): ExTRI, SIGNOR, TRRUST; PMID 18640093
- HIP1R (huntingtin interacting protein 1 related): ExTRI, SIGNOR, TRRUST; PMID 23884370
- SEMA5B (semaphorin 5B): SIGNOR; PMID 24023716
- CD22 (CD22 molecule): GOA; PMID 30111844

Targets with no sign in the literature, counted as activated by default (22):
- AR (androgen receptor): ExTRI; PMID 18640093
- ESR1 (estrogen receptor 1): ExTRI; PMID 21901488
- FGF16 (fibroblast growth factor 16): ExTRI; PMID 20713518
- FGF17 (fibroblast growth factor 17): ExTRI; PMID 20713518
- FGF18 (fibroblast growth factor 18): ExTRI; PMID 23946441
- FGF20 (fibroblast growth factor 20): ExTRI; PMID 20713518
- FGF3 (fibroblast growth factor 3): ExTRI; PMID 20713518
- FOXP1 (forkhead box P1): ExTRI; PMID 18640093, 23884370
- GDF3 (growth differentiation factor 3): ExTRI; PMID 21924763
- GJA1 (gap junction protein alpha 1): ExTRI; PMID 21606195
- GZMB (granzyme B): ExTRI; PMID 25238097
- IFNG (interferon gamma): ExTRI; PMID 25238097
- IL2 (interleukin 2): DoRothEA-A; PMID 12692134
- IL7R (interleukin 7 receptor): ExTRI; PMID 21532575
- LHX3 (LIM homeobox 3): ExTRI; PMID 19797899
- MYC (MYC proto-oncogene, bHLH transcription factor): NTNU curated; PMID 25238097
- MYH6 (myosin heavy chain 6): ExTRI; PMID 21606195
- MYH7 (myosin heavy chain 7): ExTRI; PMID 21606195
- NKX2-5 (NK2 homeobox 5): ExTRI, GEREDB; PMID 20713518
- RCAN1 (regulator of calcineurin 1): ExTRI; PMID 21606195
- RELN (reelin): GEREDB; PMID 20711475
- SFTPC (surfactant protein C): ExTRI; PMID 11358962
